Automatic matches of the figure's words to Homo sapiens gene names (unchecked): MALT1, BCL10, CD40, CD27, LTBR, TRAF3, TRAF2, ZFP91, STAT3, RELB, OTUD7B, NLRP12, TBK1

Caption: The Non-canonical NF-κB pathway and its regulation: The non-canonical signaling pathway may be initiated through the binding of a variety of exogenous ligands to their cognate receptors (top right). This ligand receptor interaction leads to the recruitment of TRAF2, TRAF3 and cIAP1/2, forming a complex, which allows for the release and phosphorylation of NIK. Phospho-NIK is able to in turn phosphorylate IKKα, which leads to the ubiquitination of the p100/RelB complex and p52 production. P52 subsequently translocates to the nucleus and regulates transcription. This cascade may be positively regulated (left) or negatively regulated (right) by a variety of intracellular proteins
Paper: Dynamic modulation of the non-canonical NF-κB signaling pathway for HIV shock and kill. Aswath P. Chandrasekar, et al. Front Cell Infect Microbiol. 2024;14(NA). PMC10949532, F1
Pathway figure: Non-canonical NFKB pathway and its regulation: The non-canonical signaling pathway may be initiated through the binding of a variety of exogenous ligands to their cognate receptors (top right)
